Operon: ybhP-clsB-ybhN
Species: Escherichia coli K-12 MG1655
Database: RegulonDB 14.5
Location: 821542-824497, reverse strand
Promoter sequences: the transcription start is the capital letter

Genes in order:
1. ybhP (b0790): endonuclease/exonuclease/phosphatase domain-containing protein YbhP
2. clsB (b0789): cardiolipin synthase B
3. ybhN (b0788): PF03706 family inner membrane protein YbhN

Transcription units:
- ybhP, clsB, ybhN; activated by ppGpp. Weak evidence, PMID 31535128.
